Organism: Homo sapiens

Complexes listed under this subunit:
1. [this subunit] x2 [PDB; PDB:4q6r, PDB:8ayf]

Subunit: SGPL1